Possible Homo sapiens genes, matched automatically to the figure's text: XBP1, TXNIP, NLRP3

Caption: Schematic mechanisms concerning the IRE1α-XBP1 axis in LPS-induced acute lung injury. Inhibiting IRE1α-XBP1 axis by 4µ8C and siRNA inhibits TXNIP/NLRP3 inflammasome activation and ERK/p65 signaling pathway
Paper: Inhibition of IRE1α/XBP1 axis alleviates LPS-induced acute lung injury by suppressing TXNIP/NLRP3 inflammasome activation and ERK/p65 signaling pathway. Sijiao Wang, et al. Respir Res. 2024 Nov 27;25(NA). PMC11603636, F7
Pathway figure: Schematic mechanisms concerning the IRE1Alpha-XBP1 axis in LPS-induced acute lung injury
